HHAT (Homo sapiens): relations recorded in Comparative Toxicogenomics Database
Pathway Commons computed the links between genes from records about chemicals. Many just mean that two genes share a chemical or a treatment in the cited papers.

HHAT has its expression controlled by NOG [PMID 27188386].
HHAT is affected by (-)-demecolcine [PMID 23649840]; 2,2',5,5'-tetrachlorobiphenyl [PMID 36804509]; 2,3,7,8-tetrachlorodibenzodioxine [PMID 20106945, 21632981]; 2-palmitoylglycerol [PMID 37199045]; Aflatoxin B2 alpha [PMID 30157460]; Arsenic [PMID 25304211]; Lasiocarpine [PMID 32234424]; O-methyleugenol [PMID 32234424]; Vincristine [PMID 23649840]; aflatoxin B1 [PMID 20106945, 22100608, 30157460, 32234424]; aristolochic acid A [PMID 33212167]; benzo[a]pyrene [PMID 20064835, 20106945, 21632981, 22316170, 26238291, 27901495 and 2 more]; benzo[a]pyrene diol epoxide I [PMID 26238291]; bisphenol A [PMID 31601247]; butanal [PMID 26079696]; cisplatin [PMID 27392435]; copper(II) sulfate [PMID 19549813]; cyclosporin A [PMID 20106945]; dicrotophos [PMID 28302478]; dorsomorphin [PMID 27188386]; entinostat [PMID 26272509, 27188386]; ethyl methanesulfonate [PMID 23649840]; formaldehyde [PMID 23649840]; fulvestrant [PMID 31601247]; hydrogen peroxide [PMID 20044591].
HHAT is affected by methyl methanesulfonate [PMID 23649840]; valproic acid [PMID 25979313, 28001369, 29154799].